Ortholog: Lymphocryptovirus protein BNLF2a
KEGG ortholog K22974
Symbol: BNLF2A

[Pathways]
- Epstein-Barr virus infection (map05169)

[Networks]
- Epstein-Barr virus (EBV) (nt06165)
- EBV BNLF2a to antigen processing and presentation by MHC class I molecules (N00479)

[Functional classification]
- KEGG Orthology (KO) > Brite Hierarchies > Viral protein families > Viral proteins
- Viral proteins > dsDNA viruses > Epstein-Barr virus (Human herpesvirus 4)

[References]
- Horst D et al. EBV protein BNLF2a exploits host tail-anchored protein integration machinery to inhibit TAP. J Immunol 186:3594-605 (2011) PMID:21296983
